Pathway: neoxanthin biosynthesis
Organism: Solanum lycopersicum (Tomato) (Lycopersicon esculentum)

Class: Carotenoid biosynthesis

Member: Neoxanthin synthase, chloroplastic, gene NSY (Solyc06g074240.1), UniProt K4C9E2, EC 5.3.99.9, 5.5.1.19
  all-trans-violaxanthin = all-trans-neoxanthin [RHEA:10128] PMID:11029576
  a carotenoid psi-end derivative = a carotenoid beta-end derivative [RHEA:55620] PMID:10995464
  Location: Plastid, chloroplast
  Function: Involved in the synthesis of neoxanthin, the last product of carotenoid synthesis and a precursor of abscisic acid (PubMed:11029576). Involved in the beta-carotene biosynthesis (PubMed:10995464).
  Evidence for the pathway: curator inference
